Benzocaine (PW126630)

Organism: Homo sapiens
Category: Drug Action

Summary:
Benzocaine is a topical local ester anesthetic used for relief of pain and itching, it acts by preventing transmission of impulses. Its duration of action lasts for about 10 minutes, once applied it diffuses into the nerve cells it binds to sodium channels. By binding to sodium channels it blocks the influx of sodium ions stopping the cells from depolarizing and conducting a nerve impulse. Benzocaine is broken down through ester hydrolysis into its resulting metabolites such as aminobenzoic acid, acetylbenzocaine and benzocaine hydroxylamine. Some adverse side effects that an individual may experience systemic toxicity syndrome, decreased cardiovascular function, decreased central nervous system function, cardiac complications and seizures.

Proteins:
Voltage-dependent P/Q-type calcium channel subunit alpha-1A (CACNA1A, O00555); Voltage-dependent L-type calcium channel subunit beta-1 (CACNB1, Q02641); Voltage-dependent calcium channel subunit alpha-2/delta-2 (CACNA2D2, Q9NY47); Ryanodine receptor 2 (RYR2, Q92736); Tropomyosin alpha-1 chain (TPM1, P09493); Tropomyosin beta chain (TPM2, P07951); Sodium channel protein type 5 subunit alpha (SCN5A, Q14524); Potassium voltage-gated channel subfamily D member 3 (KCND3, Q9UK17); Kv channel-interacting protein 2 (KCNIP2, Q9NS61); Potassium voltage-gated channel subfamily E member 2 (KCNE2, Q9Y6J6); Potassium voltage-gated channel subfamily H member 2 (KCNH2, Q12809); Putative Dol-P-Glc:Glc(2)Man(9)GlcNAc(2)-PP-Dol alpha-1,2-glucosyltransferase (ALG10B, Q5I7T1); Potassium voltage-gated channel subfamily KQT member 1 (KCNQ1, P51787); Potassium voltage-gated channel subfamily E member 1 (KCNE1, P15382); ATP-binding cassette sub-family C member 8 (ABCC8, Q09428); ATP-sensitive inward rectifier potassium channel 8 (KCNJ8, Q15842); ATP-sensitive inward rectifier potassium channel 11 (KCNJ11, Q14654); ATP-binding cassette sub-family C member 9 (ABCC9, O60706); Inward rectifier potassium channel 2 (KCNJ2, P63252); Inward rectifier potassium channel 4 (KCNJ4, P48050); Potassium voltage-gated channel subfamily A member 5 (KCNA5, P22460); Disks large homolog 1 (DLG1, Q12959); G protein-activated inward rectifier potassium channel 1 (KCNJ3, P48549); G protein-activated inward rectifier potassium channel 4 (KCNJ5, P48544); Potassium channel subfamily K member 1 (KCNK1, O00180); Potassium/sodium hyperpolarization-activated cyclic nucleotide-gated channel 4 (HCN4, Q9Y3Q4); Voltage-dependent T-type calcium channel subunit alpha-1H (CACNA1H, O95180); Voltage-dependent T-type calcium channel subunit alpha-1G (CACNA1G, O43497); cAMP-dependent protein kinase catalytic subunit alpha (PRKACA, P17612); cAMP-dependent protein kinase type I-alpha regulatory subunit (PRKAR1A, P10644)

Compounds and other labels in the diagram:
Benzocaine; Sodium; Troponin

References:
PMID 31082097, PMID 31518221, PMID 26061572